GGTI 298
Mus musculus, Comparative Toxicogenomics Database, MeSH C102521

GGTI 298 results in decreased expression of mRNA:
- Stat1 (PMID 17507688)

GGTI 298 results in decreased expression of protein:
- Stat1 (PMID 17507688)

Interactions in context:
- GGTI 298 inhibits the reaction [IFNG results in increased expression of CD40 mRNA] (PMID 17507688)
- GGTI 298 inhibits the reaction [IFNG results in increased expression of CD40 protein] (PMID 17507688)
- GGTI 298 inhibits the reaction [Simvastatin results in decreased expression of LEP mRNA] (PMID 19254925)
- GGTI 298 inhibits the reaction [Simvastatin results in decreased secretion of LEP protein] (PMID 19254925)
- GGTI 298 results in increased abundance of [Guanosine Triphosphate binds to RAC1 protein] (PMID 16734383)

Effects on cell and tissue processes:
- GGTI 298 results in increased MAPK cascade, in Macrophages, Cell Line (PMID 16734383)
